A compound

Properties
Formula: C9H17NO8
Exact mass: 267.0954
Mol weight: 267.23

Classification
Compounds with biological roles > Carbohydrates > Monosaccharides > Amino sugars

This compound is Neuraminic acid.
KEGG compound C06469
Also called: 5-Amino-3,5-dideoxy-D-glycero-D-galacto-2-nonulosonic acid

Cross-references
CAS: 114-04-5
PubChem: 8701
ChEBI: 7539
NIKKAJI: J247.825K J79.635B
